Putative hexose transporter 12 (HXT12, YIL170W, UniProt P40441)

Organism: Saccharomyces cerevisiae S288C
General function: sugar:proton symporter activity
Specific function: Probable glucose transporter.

Pathways:
Ethanol fermentation (PW002448)

Gene Ontology:
Function: sugar:proton symporter activity; integral component of plasma membrane